Regulon: Caur_1157 regulon
Species: Herpetosiphon aurantiacus ATCC 23779
Database: RegPrecise 3
Biological process: Beta-glucosides utilization
Effector: Beta-glucoside
Regulator family: LacI
Regulator locus tag: Haur_0297
Regulog: Caur_1157 - Chloroflexia
Regulator type: Transcription factor
Regulation mode: repressor
Size: 10 genes in 3 operons
Method: comparative genomics reconstruction; positions are relative to the first gene's start codon

Regulated operons:
Operon bglA-Haur_0295-Haur_0294-Haur_0293
  Sites: GCTTGGGAGCGATCTCATTC at -207 (score 5.7); CATTGGGAGCGGTCTCAATG at -131 (score 6)
  bglA (Haur_0296): Endoglucanase B precursor (EC 3.2.1.4) (Endo-1,4-beta-glucanase B) (Cellulase B)
  Haur_0295: Endoglucanase A precursor (EC 3.2.1.4) (Endo-1,4-beta-glucanase A) (Cellulase A)
  Haur_0294: Endoglucanase 2 precursor (EC 3.2.1.4) (Endo-1,4-beta-glucanase 2) (Cellulase 2)
  Haur_0293: Endoglucanase 2 precursor (EC 3.2.1.4) (Endo-1,4-beta-glucanase 2) (Cellulase 2)
Operon Caur_1157-Haur_0298-Haur_0299-Haur_0300-Haur_0301
  Sites: CATTGAGACCGCTCCCAATG at -347 (score 6); GAATGAGATCGCTCCCAAGC at -271 (score 5.7)
  Caur_1157 (Haur_0297): Predicted transcriptional regulator for beta-glucoside utilization, LacI family
  Haur_0298: Sugar ABC transport system, sugar-binding protein
  Haur_0299: Sugar ABC transporter permease
  Haur_0300: binding-protein-dependent transport systems inner membrane component
  Haur_0301: hypothetical protein
Operon Haur_1418
  Site: TATTGAGACCGATTCCAATG at -41 (score 5.2)
  Haur_1418: Cellulose 1,4-beta-cellobiosidase precursor (EC 3.2.1.91)
